# (1-Pentyl-1H-indol-3-yl)(2,2,3,3-tetramethylcyclopropyl)methanone
KEGG compound C22781
Also called: UR-144; (1-Pentyl-1H-indol-3-yl)(2,2,3,3-tetramethylcyclopropan-1-yl)methanone

[Properties]
- Formula: C21H29NO
- Exact mass: 311.2249
- Mol weight: 311.46

[Classification]
- Narcotics and psychotropics in Japan [br08308.html] > Narcotics by Cabinet Order Article 1 (163 substances)

[Cross-references]
- CAS: 1199943-44-6
- PubChem: 497620136
